2-(all-trans-polyprenyl)phenol 6-hydroxylase (prephenate) UbiV
KEGG ortholog K24845
Symbol: ubiV
EC: 1.97.1.15

Reactions catalysed
2-Polyprenylphenol + Prephenate + Acceptor <=> 2-Polyprenyl-6-hydroxyphenol + Phenylpyruvate + CO2 + Reduced acceptor (R13439)
2-Polyprenyl-6-methoxyphenol + Prephenate + Acceptor <=> 2-Methoxy-6-all-trans-polyprenyl-1,4-benzoquinol + Phenylpyruvate + CO2 + Reduced acceptor (R13440)
5-Methoxy-2-methyl-3-(all-trans-polyprenyl)benzene-1,4-diol + Prephenate + Acceptor <=> 3-Demethylubiquinol + Phenylpyruvate + CO2 + Reduced acceptor (R13441)

Pathways
Ubiquinone and other terpenoid-quinone biosynthesis (map00130)
Metabolic pathways (map01100)
Biosynthesis of secondary metabolites (map01110)
Biosynthesis of cofactors (map01240)

Modules
Ubiquinone biosynthesis, O2-independent, prokaryotes, chorismate (+ polyprenyl-PP) => ubiquinol (M00989)

Functional classification
KEGG Orthology (KO) > Brite Hierarchies > Protein families: metabolism > Peptidases and inhibitors
Enzymes > 1. Oxidoreductases > 1.97  Other oxidoreductases > 1.97.1  Sole sub-subclass for oxidoreductases that do not belong in the other subclasses > 1.97.1.15  2-(all-trans-polyprenyl)phenol 6-hydroxylase (prephenate)
Peptidases and inhibitors > Peptidases of unknown catalytic type > Family U32

Genes in model organisms
Escherichia coli K-12 MG1655: ubiV
Pseudomonas aeruginosa PAO1: PA3912

Cross-references
COG: COG0826

References
Pelosi L et al. Ubiquinone Biosynthesis over the Entire O2 Range: Characterization of a Conserved O2-Independent Pathway. mBio 10:e01319-19 (2019) doi:10.1128/mBio.01319-19
Vo CD et al. The O2-independent pathway of ubiquinone biosynthesis is essential for denitrification in Pseudomonas aeruginosa. J Biol Chem 295:9021-9032 (2020) doi:10.1074/jbc.RA120.013748
